EC 4.4.1.20: leukotriene-C4 synthase (BRENDA) (part 4 of 4)
Reaction: leukotriene C4 = leukotriene A4 + glutathione

pI:
- 9.4 (calculated from sequence); Apostichopus japonicus [Zhang 2017]
- 9.69 (calculated from amino acid sequence); Rattus norvegicus [Schroder 2003]

Thermal stability:
- 25 °C (t1/2: 18 h); Homo sapiens [Nicholson 1992b]
- 37 °C (3 min, 50 min loss of activity, 10 mM glutathione completely protects against inactivation); Cavia porcellus [Izumi 1988]
- 4 °C (t1/2: 18 h); Homo sapiens [Nicholson 1992b]
- 40 °C (5 min, 90% loss of activity); Rattus norvegicus [Yoshimoto 1985]

Stability:
- partially purified enzyme requires substrate stabilization for long-term storage; Homo sapiens [Nicholson 1992b]
- reduced glutathione irreversibly inactivates the enzyme when present during freeze/thaw cycles and storage at concentrations above 5 mM; Homo sapiens [Nicholson 1992b]

Storage:
- -20°C, enzyme in the membrane fraction from human platelets can be stored without major loss of activity; Homo sapiens [Söderström 1992]
- -80°C, in presence of 2-4 mM glutathione, stable for up to 1 year; Homo sapiens [Nicholson 1992b]

Crystal structure:
- comparative molecular dynamic analysis. Residue Ser36 upon phosphorylation will pull the first luminal loop of LTC4S toward the neighboring subunit of the functional homotrimer, thereby forming hydrogen bonds with catalytic residue Arg104 in the adjacent subunit. The phosphorylation-induced interaction leads to a reduction of the catalytic activity; Homo sapiens [Ahmad 2016]
- its apo and GSH-complexed forms to 2.00 and 2.15 A resolution, using the sitting drop vapour diffusion technique; Homo sapiens [Martinez Molina 2007]
- large number of parameters are important in obtaining big and well-ordered 2D crystals of LTC4S. Order can be induced by a combination of dividing/selecting fractions during the purification as well as a low lipid-to-protein ratio. To obtain a favorable diameter, salt (optimal: 50 mM), temperature (optimal: 23-24°C), glycerol (optimal: 20%), and initial detergent concentration (optimal: 1%) have to be controlled. Several crystal forms can be grown, namely the plane group symmetries of p2, p3, p312, and two different unit cell sizes of plane group symmetry p321 with unit cell dimensions of a = b = 73.4 A, c = 120 and the second p321 type with larger unit cell size of a = b = 83.0 A, c = 120. Four transmembrane alpha-helices present, to 7.5 A resolution; Homo sapiens [Zhao 2010]
- LTC4S crystallized with glutathione, The structure is determined by the multiwavelength anomalous diffraction method by using the diffraction images from native LTC4S and a selenomethionine-substituted Leu121Met mutant; Homo sapiens [Ago 2007]
- molecular docking of inhibitors 2-benzoyl-5-[5-[(4-chlorophenyl)(methyl)amino]pyridine-2-carbonyl]benzoic acid, 5-[5-[(4-chlorophenyl)(methyl)amino]pyridine-2-carbonyl]-2-(4-methoxybenzoyl)benzoic acid, 5-[5-[(4-chlorophenyl)(cyclopropylmethyl)amino]pyridine-2-carbonyl]-2-(4-methoxybenzoyl)benzoic acid. Inhibitors interact with catalytic residues R104 and R31; Homo sapiens [Kleinschmidt 2015]
- purified enzyme in apoform or in complex with either one of three product analogues, S-hexyl-, 4-phenyl-butyl-, and 2-hydroxy-4-phenyl-butyl-glutathione, sitting drop vapor diffusion, mixing of 0.001 ml of 3.5 mg/ml protein solution containing 1 mM GSH with 0.001 ml of reservoir solution containing 1.8-2.2 M NH4SO4, 0.2 M NaCl, and 0.1 M sodium cacodylate, pH 6.1-6.8, 1-4 days, room temperature, soaking in 1 mM ligand solutions, X-ray diffraction structure determination and analysis at 2.4-3.2 A resolution; Homo sapiens [Niegowski 2014a]
- purified enzyme in apoform or in complex with substrate glutathione or product analogue S-hexyl-GSH, mixing of 0.001 ml of 3.5 mg/ml protein in 0.03% w/v DDM w/v, 20 mM Tris pH 8.0, 100 mM NaCl, and 0.5 mM TCEP, with or without 1 mM GSH, with 0.001 ml of reservoir solution containing 1.8-2.2 M NH4SO4, 0.2 M NaCl and 0.1 M Na cacodylate pH 6.1-6.8, for S-hexyl GSH-enzyme crystals, S-hexyl GSH is added to mother liquor and soaking of apo-crystals, X-ray diffraction structure determination and analysis at 2.65-2.7 A resolution; Mus musculus [Niegowski 2014b]
- resolution of 4.5 A; Homo sapiens [Schmidt-Krey 2004]
- sitting drop vapour diffusion method using the MbClass and MbClass II suites; Rattus norvegicus [Wetterholm 2008]
- the interaction of residue R104 with the thiol group of GSH reduces its pKa to allow formation of a thiolate anion and subsequent nucleophilic attack at C6 of LTA4.Crystal structure of mutant R31Q at 2.1 A reveals a Q31 side chain pointing away from the active site; Homo sapiens [Rinaldo-Matthis 2010]
- wild-type to 1.9 A resolution, space group F23. Mutants R31A and R104A, space groups F23 and C222, respectively. The architecture for GSH binding is conserved. The GSH binding site is a V-shaped cleft at each intermonomer interface in the LTC4S trimer, and nine amino acid residues directly participate in the GSH binding. Residue R30 multiply binds the carboxyl group of the gamma-glutamyl moiety, and R104 interacts with both the thiol group and the carbonyl group of the cysteinyl moiety of GSH. The side chain of R31 is flexible in the crystal structure; Homo sapiens [Saino 2011]
- X-ray structure refined to 2.15 A resolution; Homo sapiens [Newcomer 2010]

Cloning:
- COS-7 cells transfected with either human or cloned mouse leukotriene C4 synthase cDNA by DEAE-dextran transfection; Mus musculus, Homo sapiens [Lam 1996]
- expressed as an N-terminal hexa-histidine-tagged fusion protein in Pichia pastoris KM71H cells; Rattus norvegicus [Wetterholm 2008]
- expressed in COS-7 cells; Homo sapiens [Mandal 2004]
- expressed in Schizosaccharomyces pombe; Homo sapiens [Schmidt-Krey 2004]
- expression in COS-7 cells; Homo sapiens [Svartz 2006]
- expression in Escherichia coli, construction of an enhanced green fluorescent protein under the control of the mouse leukotriene C4 synthase promoter; Mus musculus [Strid 2008]
- expression in Pichia pastoris; Homo sapiens [Rinaldo-Matthis 2010]
- expression in rat basophilic leukemia RBL-2H3 cells; Homo sapiens [Mandal 2004]
- expression in Schizosaccharomyces pombe; Homo sapiens [Saino 2011]
- expression in Spodoptera frugiperda; Rattus norvegicus [Schroder 2003]
- overexpressed; Homo sapiens [Zhao 2010]
- overexpression in fission yeast with a His6 tag at the C terminus; Homo sapiens [Ago 2007]
- overexpression in the yeast Pichia pastoris with a His6 tag; Homo sapiens [Martinez Molina 2007]
- preparation of pRluc-LTC4S and pGFPLTC4S (full length and truncated forms). Full length and truncated forms of LTC4S excised from the pGFP vector and subcloned in frame with GST in a pGEX vector and transformed into Escherichia coli Y1090. Full length LTC4S subcloned into a pDsRed vector. HEK 293/T cells co-transfected with pRluc-LTC4S and pGFP fusion constructs. COS-7 cells co-transfected with GFP-5-lipoxygenase activating protein and dsRed-LTC4S; Homo sapiens [Strid 2009]
- recombinant enzyme expression in Pichia pastoris strain KM71H; Mus musculus [Niegowski 2014b]
- recombinant expression of wild-type and mutant enzymes in Pichia pastoris strain KM71H; Homo sapiens [Niegowski 2014a]
- transfection of HEK 293 cell; Homo sapiens [Liening 2016]

Purification:
- affinity chromatography purification based on specific interaction between leukotriene C4 synthase and microsomal glutathione S-transferase which ocurs in the presence of magnesium ion; Homo sapiens [Soederstroem 1995]
- extraction with a Triton X-100/Triton-DOC mixture, two affinity chromatography steps and gel filtration; Homo sapiens [Martinez Molina 2007]
- fractioning; Homo sapiens [Zhao 2010]
- Ni-Sepharose column chromatography, S-hexylglutathione agarose chromatography, and Superdex 200 gel filtration; Rattus norvegicus [Wetterholm 2008]
- partial; Cavia porcellus, Mus musculus, Rattus norvegicus [Izumi 1988, Sderstrm 1990, Petric 1995]
- solubilized with sodium deoxycholic acid and DDM, four steps of column chromatography, including affinity chromatography with S-hexyl GSH; Homo sapiens [Ago 2007]
- the recombinant enzyme from Schizosaccharomyces pombe, to apparent homogeneity; Homo sapiens [Schmidt-Krey 2004]
- to homogeneity; Homo sapiens [Lam 2003]

Application:
- analysis (although structural differences near the active site and along the C-terminal alpha-helix V suggest that the mouse and human enzymes may function differently in vivo, the mouse enzyme is a useful tool in pharmacological research and drug development); Mus musculus [Niegowski 2014b]
- analysis (cell-free and cell-based assay systems based on in situ-generated LTA4 that allow studying LTC4S activity and investigating LTC4S inhibitors); Homo sapiens [Liening 2016]
- drug development (although structural differences near the active site and along the C-terminal alpha-helix V suggest that the mouse and human enzymes may function differently in vivo, the mouse enzyme is a useful tool in pharmacological research and drug development); Mus musculus [Niegowski 2014b]
- drug development (leukotrienes are an important therapeutic target in asthma and inflammatory diseases); Homo sapiens [Mansour 2004]
- medicine ((-1072)GNA and (-444)ANC promoter polymorphisms of LTC4 synthase influence risk of transient ischemic attack and ischemic stroke, but not risk of ischemic heart disease/coronary atherosclerosis, asthma, or chronic obstructive pulmonary disease in a Danish population. The (-1072)A allele has a frequency of 0.07 while the (-444)C allele has a frequency of 0.29. The (-1072)A and (-444)C alleles are on different haplotypes, thus one polymorphism cannot tag the other. Genetically altered leukotriene C4 synthase activity may play a role in thrombi formation rather than the development of atherosclerosis); Homo sapiens [Freiberg 2009]
- medicine (aspirin desensitization may provide effective therapy for aspirin-exacerbated respiratory disease, at least in part, through mitigation of STAT6 expression, thereby downregulating LTC4S pathways); Homo sapiens [Steinke 2009]
- medicine (aspirin induced urticaria aggregates in families inheriting the LTC4S -444C allele); Homo sapiens [Mastalerz 2006]
- medicine (damaged or inflamed bronchial epithelium may synthesize leukotrienes that contribute directly to bronchoconstriction and leucocytosis in airway inflammation, LTC4 synthase is constitutively expressed in primary bronchial epithelial cells and in the 16-HBE 14o-cell line); Homo sapiens [Jame 2007]
- medicine (mRNA levels for the three key enzymes/proteins in the biosynthesis of cysteinyl-leukotrienes, 5-lipoxygenase, 5-LO-activating protein, and LTC4 synthase, are significantly increased in the wall of human abdominal aortic aneurysm. Immunohistochemical staining reveals focal expression of 5-lipoxygenase, 5-LO-activating protein, and LTC4 synthase proteins in the media and adventitia, localized in areas rich in inflammatory cells, including macrophages, neutrophils, and mast cells. Challenge of abdominal aortic aneurysm wall tissue with exogenous LTD4 increases the release of matrix metalloproteinases 2 and 9, and selective inhibition of the CysLT1 receptor by montelukast blocks this effect); Homo sapiens [Di Gennaro 2010]
- medicine (resequencing the gene coding for leukotriene C4 synthase in an population with extreme risk of venous thromboembolism, ischemic stroke and myocardial infarction, among more than 1500 individuals, reveals 17 unknown mutations, of which four are likely to change protein function, i.e. 211G>A, with minor allele frequency, IVS3 + 1G>A, 374G>A and 451_453+10del. Age and sex adjusted odds ratios for venous thromboembolism are 2.0 for IVS3+1G>A heterozygotes versus wild-type, and 1.9 for any mutation heterozygote versus wild-type. Corresponding values are 2.0 and 1.5 for ischemic stroke, and 1.0 and 1.2 for myocardial infarction); Homo sapiens [Freiberg 2010]
- medicine (sodium nitroprusside inhibits leukotriene C4 synthase activity and dwonregulates the protein expression of the enzyme); Rattus norvegicus [Yang 2007]
- medicine (the C allele of the A-444C polymorphism is a risk factor for aspirin-induced urticaria in a Venezuelan population and may be a genetic marker for this phenotype. This single-nucleotide polymorphism is mainly associated with the cutaneous clinical pattern and with low skin response to histamine); Homo sapiens [Sanchez-Borges 2009]
- molecular biology (TNF-alpha exposure downregulates the LTC4 synthase gene expression in monocytes/macrophages via a transcriptional mechanism); Homo sapiens, Mus musculus [Serio 2007a, Serio 2007b]
- molecular biology (the third hydrophobic region, containing a putative transmembrane helix, acts as a nuclear envelope localization signal and is involved in the homooligomerization of LTC4S); Homo sapiens [Svartz 2006]
- molecular biology (transient transfection into human monocytic leukemia (THP-1), rat basophilic leukemia (RBL-1), and human embryonic kidney (HEK293/T) epithelial cells show that eGFP was expressed by cells which express leukotriene C4 synthase (RBL-1 and THP-1) but not by the leukotriene C4 synthase negative HEK293/T cells); Mus musculus [Strid 2008]

Names used:
- leukotriene C4 synthase; Rattus norvegicus, Homo sapiens, Mus musculus [Schroder 2003, Svartz 2003, Schroder 2005, Yoshikawa 2005, Zaitsu 2003, Abe 2003, Mansour 2004, Shimada 2005, Lam 2003, Schmidt-Krey 2004, Freiberg 2008, Ma 2009, Sveinbjoernsson 2008, Wetterholm 2008, Bevan 2008, Ma 2008, Strid 2009, Steinke 2009, Newcomer 2010, Sanchez-Borges 2009, Freiberg 2009, Zhao 2010, Niegowski 2014a, MacDonald 2014, Niegowski 2014b]
- leukotriene C4 synthetase; Homo sapiens, Mus musculus, Rattus norvegicus [Serio 2007a, Serio 2007b, Strid 2008, Yang 2007, Mastalerz 2006, Jame 2007, Svartz 2006, Ago 2007, Martinez Molina 2007]
- LT C4 synthase; Homo sapiens, Mus musculus [Niegowski 2014a, Niegowski 2014b]
- LTC4 synthase; Homo sapiens, Mus musculus, Rattus norvegicus [Zaitsu 2003, Shimada 2005, Mandal 2004, Lam 2003, Schmidt-Krey 2004, Serio 2007a, Serio 2007b, Strid 2008, Yang 2007, Jame 2007, Svartz 2006, Ago 2007, Martinez Molina 2007, Freiberg 2008, Ma 2009, Sveinbjoernsson 2008, Bevan 2008, Ma 2008, Westergren 2009, Okubo 2010, Steinke 2009, Liening 2016]
- LTC4S; Rattus norvegicus, Homo sapiens, Mus musculus [Schroder 2003, Schroder 2005, Yoshikawa 2005, Abe 2003, Schmidt-Krey 2004, Serio 2007a, Serio 2007b, Strid 2008, Yang 2007, Mastalerz 2006, Jame 2007, Svartz 2006, Ago 2007, Martinez Molina 2007, Ma 2009, Sveinbjoernsson 2008, Wetterholm 2008, Bevan 2008, Ma 2008, Strid 2009, Okubo 2010, Steinke 2009, Newcomer 2010, Sanchez-Borges 2009, Zhao 2010]
- LTC4S; further papers [Niegowski 2014a, MacDonald 2014, Niegowski 2014b, Liening 2016]
- LTCS; Homo sapiens [Svartz 2003]

References:
[Soederstroem 1995] Soederstroem, M.; Morgenstern, R.; Hammarstroem, S. Protein-protein interaction affinity chromatography of leukotriene C4 synthase (1995), Protein Expr. Purif., 6, 352-356.
[Izumi 1988] Izumi, T.; Honda, Z.; Ohishi, N.; Kitamura, S.; Tsuchida, S.; Sato, K.; Shimizu, T.; Seyama, Y. Solubilization and partial purification of leukotriene C4 synthase from guinea-pig lung: a microsomal enzyme with high specificity towards 5,6-epoxide leukotriene A4 (1988), Biochim. Biophys. Acta, 959, 305-315.
[Söderström 1992] Söderström, M.; Mannervik, B.; Garkov, V.; Hammarström, S. On the nature of leukotriene C4 synthase in human platelets (1992), Arch. Biochem. Biophys., 294, 70-74.
[Yoshimoto 1985] Yoshimoto, T.; Soberman, R.J.; Lewis, R.A.; Austen, K.F. Isolation and characterization of leukotriene C4 synthetase of rat basophilic leukemia cells (1985), Proc. Natl. Acad. Sci. USA, 82, 8399-8403.
[Nicholson 1992b] Nicholson, D.W.; Klemba, M.W.; Rasper, D.M.; Metters, K.M.; Zamboni, R.J. Purification of human leukotriene C4 synthase from dimethylsulfoxide-differentiated U937 cells (1992), Eur. J. Biochem., 209, 725-734.
[Sderstrm 1990] Sderstrm, M.; Mannervik, B.; Mammarstrm, S. Leukotriene C4 synthase: characterization in mouse mastocytoma cells (1990), Methods Enzymol., 187, 306-312.
[Lam 1996] Lam, B.K.; Penrose, J.F.; Rokach, J.; Xu, K.; Baldasaro, M.H.; Austen, K.F. Molecular cloning, expression and characterization of mouse leukotriene C4 synthase (1996), Eur. J. Biochem., 238, 606-612.
[Petric 1995] Petric, R.; Nicholson, D.W.; Ford-Hutchinson, A.W. Renal leukotriene C4 synthase: characterization, partial purification and alterations in experimental glomerulonephritis (1995), Biochim. Biophys. Acta, 1254, 207-215.
[Schroder 2003] Schroder, O.; Sjostrom, M.; Qiu, H.; Stein, J.; Jakobsson, P.J.; Haeggstrom, J.Z. Molecular and catalytic properties of three rat leukotriene C4 synthase homologs (2003), Biochem. Biophys. Res. Commun., 312, 271-276.
[Svartz 2003] Svartz, J.; Blomgran, R.; Hammarstrom, S.; Soderstrom, M. Leukotriene C4 synthase homo-oligomers detected in living cells by bioluminescence resonance energy transfer (2003), Biochim. Biophys. Acta, 1633, 90-95.
[Schroder 2005] Schroder, O.; Sjostrom, M.; Qiu, H.; Jakobsson, P.J.; Haeggstrom, J.Z. Microsomal glutathione S-transferases: selective up-regulation of leukotriene C4 synthase during lipopolysaccharide-induced pyresis (2005), Cell. Mol. Life Sci., 62, 87-94.
[Yoshikawa 2005] Yoshikawa, K.; Matsui, E.; Kaneko, H.; Fukao, T.; Inoue, R.; Teramoto, T.; Shinoda, S.; Fukutomi, O.; Aoki, M.; Kasahara, K.; Kondo, N. A novel single-nucleotide substitution, Glu 4 Lys, in the leukotriene C4 synthase gene associated with allergic diseases (2005), Int. J. Mol. Med., 16, 827-831.
[Zaitsu 2003] Zaitsu, M.; Hamasaki, Y.; Matsuo, M.; Ichimaru, T.; Fujita, I.; Ishii, E. Leukotriene synthesis is increased by transcriptional up-regulation of 5-lipoxygenase, leukotriene A4 hydrolase, and leukotriene C4 synthase in asthmatic children (2003), J. Asthma, 40, 147-154.
[Abe 2003] Abe, M.; Shibata, K.; Urata, H.; Sakata, N.; Katsuragi, T. Induction of leukotriene C4 synthase after the differentiation of rat basophilic leukemia cells with retinoic acid and a low dose of actinomycin D and its suppression with methylprednisolone (2003), J. Cell. Physiol., 196, 154-164.
[Mansour 2004] Mansour, M.; Tornhamre, S. Inhibition of 5-lipoxygenase and leukotriene C4 synthase in human blood cells by thymoquinone (2004), J. Enzyme Inhib. Med. Chem., 19, 431-436.
[Shimada 2005] Shimada, A.; Satoh, M.; Chiba, Y.; Saitoh, Y.; Kawamura, N.; Keino, H.; Hosokawa, M.; Shimizu, T. Highly selective localization of leukotriene C4 synthase in hypothalamic and extrahypothalamic vasopressin systems of mouse brain (2005), Neuroscience, 131, 683-689.
[Mandal 2004] Mandal, A.K.; Skoch, J.; Bacskai, B.J.; Hyman, B.T.; Christmas, P.; Miller, D.; Yamin, T.t.D.; Xu, S.; Wisniewski, D.; Evans, J.F.; Soberman, R.J. The membrane organization of leukotriene synthesis (2004), Proc. Natl. Acad. Sci. USA, 101, 6587-6592.
[Lam 2003] Lam, B.K. Leukotriene C4 synthase (2003), Prostaglandins Leukot. Essent. Fatty Acids, 69, 111-116.
[Schmidt-Krey 2004] Schmidt-Krey, I.; Kanaoka, Y.; Mills, D.J.; Irikura, D.; Haase, W.; Lam, B.K.; Austen, K.F.; Kuehlbrandt, W. Human leukotriene C4 synthase at 4.5.ANG. resolution in projection (2004), Structure, 12, 2009-2014.
[Serio 2007a] Serio, K.J.; Luo, C.; Luo, L.; Mao, J.T. TNF-alpha downregulates the leukotriene C4 synthase gene in mononuclear phagocytes (2007), Am. J. Physiol., 292, L215-L222.
[Serio 2007b] Serio, K.J.; Luo, C.; Luo, L.; Mao, J.T. TNF-alpha downregulates the leukotriene C4 synthase gene in mononuclear phagocytes (2007), Am. J. Physiol. Lung Cell Mol. Physiol., 292, L215-L222.
[Strid 2008] Strid, T.; Soederstroem, M.; Hammarstroem, S. Leukotriene C4 synthase promoter driven expression of GFP reveals cell specificity (2008), Biochem. Biophys. Res. Commun., 366, 80-85.
[Yang 2007] Yang, S.L.; Lou, Y.J. Sodium nitroprusside decreased leukotriene C4 generation by inhibiting leukotriene C4 synthase expression and activity in hepatic ischemia-reperfusion injured rats (2007), Biochem. Pharmacol., 73, 724-735.
[Mastalerz 2006] Mastalerz, L.; Setkowicz, M.; Sanak, M.; Rybarczyk, H.; Szczeklik, A. Familial aggregation of aspirin-induced urticaria and leukotriene C synthase allelic variant (2006), Br. J. Dermatol., 154, 256-260.
[Jame 2007] Jame, A.J.; Lackie, P.M.; Cazaly, A.M.; Sayers, I.; Penrose, J.F.; Holgate, S.T.; Sampson, A.P. Human bronchial epithelial cells express an active and inducible biosynthetic pathway for leukotrienes B4 and C4 (2007), Clin. Exp. Allergy, 37, 880-892.
[Svartz 2006] Svartz, J.; Hallin, E.; Shi, Y.; Soederstroem, M.; Hammarstroem, S. Identification of regions of leukotriene C4 synthase which direct the enzyme to its nuclear envelope localization (2006), J. Cell. Biochem., 98, 1517-1527.
[Ago 2007] Ago, H.; Kanaoka, Y.; Irikura, D.; Lam, B.K.; Shimamura, T.; Austen, K.F.; Miyano, M. Crystal structure of a human membrane protein involved in cysteinyl leukotriene biosynthesis (2007), Nature, 448, 609-612.
[Martinez Molina 2007] Martinez Molina, D.; Wetterholm, A.; Kohl, A.; McCarthy, A.A.; Niegowski, D.; Ohlson, E.; Hammarberg, T.; Eshaghi, S.; Haeggstroem, J.Z.; Nordlund, P. Structural basis for synthesis of inflammatory mediators by human leukotriene C4 synthase (2007), Nature, 448, 613-616.
[Freiberg 2008] Freiberg, J.J.; Tybjaerg-Hansen, A.; Sillesen, H.; Jensen, G.B.; Nordestgaard, B.G. Promotor polymorphisms in leukotriene C4 synthase and risk of ischemic cerebrovascular disease (2008), Arterioscler. Thromb. Vasc. Biol., 28, 990-996.
[Ma 2009] Ma, K.; Zhang, Y.; Zhu, D.; Lou, Y. Protective effects of asiatic acid against D-galactosamine/lipopolysaccharide-induced hepatotoxicity in hepatocytes and kupffer cells co-cultured system via redox-regulated leukotriene C4 synthase expression pathway (2009), Eur. J. Pharmacol., 603, 98-107.
[Sveinbjoernsson 2008] Sveinbjoernsson, B.; Rasmuson, A.; Baryawno, N.; Wan, M.; Pettersen, I.; Ponthan, F.; Orrego, A.; Haeggstroem, J.Z.; Johnsen, J.I.; Kogner, P. Expression of enzymes and receptors of the leukotriene pathway in human neuroblastoma promotes tumor survival and provides a target for therapy (2008), FASEB J., 22, 3525-3536.
[Wetterholm 2008] Wetterholm, A.; Martinez Molina, D.; Nordlund, P.; Eshaghi, S.; Haeggstroem, J.Z. High-level expression, purification, and crystallization of recombinant rat leukotriene C4 synthase from the yeast Pichia pastoris (2008), Protein Expr. Purif., 60, 1-6.
[Bevan 2008] Bevan, S.; Dichgans, M.; Wiechmann, H.E.; Gschwendtner, A.; Meitinger, T.; Markus, H.S. Genetic variation in members of the leukotriene biosynthesis pathway confer an increased risk of ischemic stroke: a replication study in two independent populations (2008), Stroke, 39, 1109-1114.
[Ma 2008] Ma, K.F.; Yang, H.Y.; Chen, Z.; Qi, L.Y.; Zhu, D.Y.; Lou, Y.J. Enhanced expressions and activations of leukotriene C4 synthesis enzymes in D-galactosamine/lipopolysaccharide-induced rat fulminant hepatic failure model (2008), World J. Gastroenterol., 14, 2748-2756.
[Strid 2009] Strid, T.; Svartz, J.; Franck, N.; Hallin, E.; Ingelsson, B.; Soederstroem, M.; Hammarstroem, S. Distinct parts of leukotriene C(4) synthase interact with 5-lipoxygenase and 5-lipoxygenase activating protein (2009), Biochem. Biophys. Res. Commun., 381, 518-522.
[Westergren 2009] Westergren, V.S.; Wilson, S.J.; Penrose, J.F.; Howarth, P.H.; Sampson, A.P. Nasal mucosal expression of the leukotriene and prostanoid pathways in seasonal and perennial allergic rhinitis (2009), Clin. Exp. Allergy, 39, 820-828.
[Okubo 2010] Okubo, M.; Yamanaka, H.; Kobayashi, K.; Noguchi, K. Leukotriene synthases and the receptors induced by peripheral nerve injury in the spinal cord contribute to the generation of neuropathic pain (2010), Glia, 58, 599-610.
[Steinke 2009] Steinke, J.W.; Culp, J.A.; Kropf, E.; Borish, L. Modulation by aspirin of nuclear phospho-signal transducer and activator of transcription 6 expression: Possible role in therapeutic benefit associated with aspirin desensitization (2009), J. Allergy Clin. Immunol., 124, 724-730.
[Newcomer 2010] Newcomer, M.E.; Gilbert, N.C. Location, location, location: compartmentalization of early events in leukotriene biosynthesis (2010), J. Biol. Chem., 285, 25109-25114.
[Sanchez-Borges 2009] Sanchez-Borges, M.; Acevedo, N.; Vergara, C.; Jimenez, S.; Zabner-Oziel, P.; Monzon, A.; Caraballo, L. The A-444C polymorphism in the leukotriene C4 synthase gene is associated with aspirin-induced urticaria (2009), J. Investig. Allergol. Clin. Immunol., 19, 375-382.
[Freiberg 2009] Freiberg, J.J.; Dahl, M.; Tybjaerg-Hansen, A.; Grande, P.; Nordestgaard, B.G. Leukotriene C4 synthase and ischemic cardiovascular disease and obstructive pulmonary disease in 13,000 individuals (2009), J. Mol. Cell. Cardiol., 46, 579-586.
[Zhao 2010] Zhao, G.; Johnson, M.C.; Schnell, J.R.; Kanaoka, Y.; Haase, W.; Irikura, D.; Lam, B.K.; Schmidt-Krey, I. Two-dimensional crystallization conditions of human leukotriene C4 synthase requiring adjustment of a particularly large combination of specific parameters (2010), J. Struct. Biol., 169, 450-454.
[Rinaldo-Matthis 2010] Rinaldo-Matthis, A.; Wetterholm, A.; Martinez Molina, D.; Holm, J.; Niegowski, D.; Ohlson, E.; Nordlund, P.; Morgenstern, R.; Haeggstroem, J.Z. Arginine 104 is a key catalytic residue in leukotriene C4 synthase (2010), J. Biol. Chem., 285, 40771-40776.
[Saino 2011] Saino, H.; Ukita, Y.; Ago, H.; Irikura, D.; Nisawa, A.; Ueno, G.; Yamamoto, M.; Kanaoka, Y.; Lam, B.K.; Austen, K.F.; Miyano, M. The catalytic architecture of leukotriene C4 synthase with two arginine residues (2011), J. Biol. Chem., 286, 16392-16401.
[Freiberg 2010] Freiberg, J.J.; Tybjaerg-Hansen, A.; Nordestgaard, B.G. Novel mutations in leukotriene C4 synthase and risk of cardiovascular disease based on genotypes from 50,000 individuals (2010), J. Thromb. Haemost., 8, 1694-1701.
[Di Gennaro 2010] Di Gennaro, A.; Wagsaeter, D.; Maeyraenpaeae, M.I.; Gabrielsen, A.; Swedenborg, J.; Hamsten, A.; Samuelsson, B.; Eriksson, P.; Haeggstroem, J.Z. Increased expression of leukotriene C4 synthase and predominant formation of cysteinyl-leukotrienes in human abdominal aortic aneurysm (2010), Proc. Natl. Acad. Sci. USA, 107, 21093-21097.
[Niegowski 2014a] Niegowski, D.; Kleinschmidt, T.; Olsson, U.; Ahmad, S.; Rinaldo-Matthis, A.; Haeggstroem, J.Z. Crystal structures of leukotriene C4 synthase in complex with product analogs: implications for the enzyme mechanism (2014), J. Biol. Chem., 289, 5199-5207.
[MacDonald 2014] MacDonald, C.A.; Bushnell, E.A.; Gauld, J.W.; Boyd, R.J. The catalytic formation of leukotriene C4: a critical step in inflammatory processes (2014), Phys. Chem. Chem. Phys., 16, 16284-16289.
[Niegowski 2014b] Niegowski, D.; Kleinschmidt, T.; Ahmad, S.; Qureshi, A.A.; Marback, M.; Rinaldo-Matthis, A.; Haeggstroem, J.Z. Structure and inhibition of mouse leukotriene C4 synthase (2014), PLoS ONE, 9, e96763.
[Liening 2016] Liening, S.; Scriba, G.K.; Rummler, S.; Weinigel, C.; Kleinschmidt, T.K.; Haeggstroem, J.Z.; Werz, O.; Garscha, U. Development of smart cell-free and cell-based assay systems for investigation of leukotriene C4 synthase activity and evaluation of inhibitors (2016), Biochim. Biophys. Acta, 1861, 1605-1613 .
[Ahmad 2016] Ahmad, S.; Ytterberg, A.J.; Thulasingam, M.; Tholander, F.; Bergman, T.; Zubarev, R.; Wetterholm, A.; Rinaldo-Matthis, A.; Haeggstroem, J.Z. Phosphorylation of leukotriene C4 synthase at serine 36 impairs catalytic activity (2016), J. Biol. Chem., 291, 18410-18418 .
[Kleinschmidt 2015] Kleinschmidt, T.K.; Haraldsson, M.; Basavarajappa, D.; Lundeberg, E.; Thulasingam, M.; Ekoff, M.; Fauland, A.; Lehmann, C.; Kahnt, A.S.; Lindbom, L.; Haeggstroem, J.Z. Tandem benzophenone amino pyridines, potent and selective inhibitors of human leukotriene C4 synthase (2015), J. Pharmacol. Exp. Ther., 355, 108-116 .
[Zhang 2017] Zhang, Z.; Lv, Z.; Wei, Z.; Li, C.; Shao, Y.; Zhang, W.; Zhao, X.; Xiong, J. Microsomal glutathione transferase 2 modulates LTC4 synthesis and ROS production in Apostichopus japonicus (2017), Mol. Immunol., 91, 114-122 .